Pathway: dimethylallyl diphosphate biosynthesis
Organism: Actinobacillus pleuropneumoniae serotype 3 (strain JL03)

Class: Isoprenoid biosynthesis

Sub-pathway: dimethylallyl diphosphate from (2E)-4-hydroxy-3-methylbutenyl diphosphate
Step 1 of 1: 4-hydroxy-3-methylbut-2-enyl diphosphate reductase, gene ispH (APJL_1546), UniProt B0BRB3, EC 1.17.7.4
  isopentenyl diphosphate + 2 oxidized [2Fe-2S]-[ferredoxin] + H2O = (2E)-4-hydroxy-3-methylbut-2-enyl diphosphate + 2 reduced [2Fe-2S]-[ferredoxin] + 2 H(+) [RHEA:24488]
  dimethylallyl diphosphate + 2 oxidized [2Fe-2S]-[ferredoxin] + H2O = (2E)-4-hydroxy-3-methylbut-2-enyl diphosphate + 2 reduced [2Fe-2S]-[ferredoxin] + 2 H(+) [RHEA:24825]
  Cofactors: [4Fe-4S] cluster
  Function: Catalyzes the conversion of 1-hydroxy-2-methyl-2-(E)-butenyl 4-diphosphate (HMBPP) into a mixture of isopentenyl diphosphate (IPP) and dimethylallyl diphosphate (DMAPP). Acts in the terminal step of the DOXP/MEP pathway for isoprenoid precursor biosynthesis.
  Evidence for the pathway: by sequence model
